Receptor: unc-40
Organism: Caenorhabditis elegans
Protein name: Netrin receptor unc-40

Ligands in cell-cell communication lists:
1. slt-1 (Slit homolog 1 protein): listed by Armingol 2022; Cell migration; secreted; Slit (dorsal nerve cord) to Immunoglobulin; literature supported
2. unc-6 (Netrin unc-6): listed by Armingol 2022; Cell migration; secreted; Netrin (dorsal-ventral) to Immunoglobulin; literature supported